Left side:
- glycyl-L-proline [Gly-Pro zwitterion] (outside): CHEBI:73779; formula C7H12N2O3, charge 0; SMILES [NH3+]CC(=O)N1CCC[C@H]1C(=O)[O-]
- ATP [ATP(4−)]: CHEBI:30616; formula C10H12N5O13P3, charge -4; SMILES Nc1ncnc2c1ncn2[C@@H]1O[C@H](COP(=O)([O-])OP(=O)([O-])OP(=O)([O-])[O-])[C@@H](O)[C@H]1O
- H2O [water]: CHEBI:15377; formula H2O, charge 0; SMILES O
Right side:
- glycyl-L-proline [Gly-Pro zwitterion] (inside): CHEBI:73779; formula C7H12N2O3, charge 0; SMILES [NH3+]CC(=O)N1CCC[C@H]1C(=O)[O-]
- ADP [ADP(3−)]: CHEBI:456216; formula C10H12N5O10P2, charge -3; SMILES Nc1ncnc2c1ncn2[C@@H]1O[C@H](COP(=O)([O-])OP(=O)([O-])[O-])[C@@H](O)[C@H]1O
- phosphate [hydrogenphosphate]: CHEBI:43474; formula HO4P, charge -2; SMILES O=P([O-])([O-])O
- H(+) [hydron]: CHEBI:15378; formula H, charge 1; SMILES [H+]
Reaction SMILES (left to right): [NH3+]CC(=O)N1CCC[C@H]1C(=O)[O-].NC1=NC=NC2=C1N=CN2[C@@H]1O[C@H](COP(=O)([O-])OP(=O)([O-])OP(=O)([O-])[O-])[C@@H](O)[C@H]1O.[H]O[H]>>[NH3+]CC(=O)N1CCC[C@H]1C(=O)[O-].NC1=NC=NC2=C1N=CN2[C@@H]1O[C@H](COP(=O)([O-])OP(=O)([O-])[O-])[C@@H](O)[C@H]1O.O=P([O-])([O-])O.[H+]
Status: approved, transport across a membrane, chemically balanced.

Literature: PMID:18667554

These participants make up RHEA:36447: glycyl-L-proline(out) + ATP + H2O = glycyl-L-proline(in) + ADP + phosphate + H(+)
